Possible Mus musculus genes, matched automatically to the figure's text: Fas, Fasl, ras, Bax, Mdm2

Caption: Mechanisms of luteolin (Lut)-induced apoptosis and autophagy in cancer cells. Luteolin mediates both the intrinsic and the extrinsic apoptosis pathways. Luteolin triggers the intrinsic apoptosis pathway by modulating mitochondrial membrane potential, releasing cytochrome c, and inhibiting the expression of Bcl-2 and Bcl-xL. Luteolin mediates extrinsic apoptosis by activating caspase activities; enhances expression of death receptors and their downstream factors such as Fas/FasL, DR4, DR5, and TRAIL; and suppresses other death receptor survival pathways. Luteolin also inhibits mdm2 activated by Ras; mdm2 expression triggers p53 degradation. p53, a tumor suppressor protein, mediates apoptosis by enhancing Bax levels and reducing levels of antiapoptotic protein Bcl-2. Luteolin can directly mediate apoptosis by mediating DNA damage induced by ROS. DNA damage signaling, in turn, enhances p53 production and activity. Luteolin activates JNK, which inhibits TNF-α-mediated NF-κB (p65) translocation, promoting TNF-α-induced apoptosis in cancer cells. However, luteolin can mediate autophagy as a cell death mechanism by triggering the intracellular acidic lysosomal vacuolization and accumulation of microtubule-associated LC3 II protein, which in turn enhances autophagy flux. IKK, I-κB kinase; LC3, light chain-3; NF-κB, nuclear factor-κB; ROS, reactive oxygen species; TNF-α, tumor necrosis factor α; TRAIL, tumor necrosis factor receptor apoptosis-inducing ligand.
Paper: Molecular targets of luteolin in cancer. Muobarak J. Tuorkey. Eur J Cancer Prev. 2016 Jan;25(1):65-76. PMC4885545, F1
Pathway figure: Luteolin (Lut)-induced apoptosis and autophagy in cancer cells
